MNXR162965: Acetylation of Threonine

Reaction: Acetyl-Threonine + CoA = acetyl-CoA + L-threonine
Not balanced or not checked.
Compounds:
- Acetyl-Threonine (MNXM1092522; biggM:acthr__L)
- CoA (MNXM727276; chebi:57287), C21H32N7O16P3S, charge -4, SMILES CC(C)(COP(=O)([O-])OP(=O)([O-])OC[C@H]1O[C@@H](N2C=NC3=C2N=CN=C3N)[C@H](O)[C@@H]1OP(=O)([O-])[O-])[C@@H](O)C(=O)NCCC(=O)NCCS
- acetyl-CoA (MNXM1104266; chebi:57288), C23H34N7O17P3S, charge -4, SMILES CC(=O)SCCNC(=O)CCNC(=O)[C@H](O)C(C)(C)COP(=O)([O-])OP(=O)([O-])OC[C@H]1O[C@@H](N2C=NC3=C2N=CN=C3N)[C@H](O)[C@@H]1OP(=O)([O-])[O-]
- L-threonine (MNXM142; chebi:57926), C4H9NO3, charge 0, SMILES C[C@@H](O)[C@H]([NH3+])C(=O)[O-]

The same reaction in each source database:
- BiGG THRACm (Acetylation of Threonine): Coenzyme A + H+ + Acetyl-Threonine = Acetyl-CoA + L-Threonine
